Organism: Homo sapiens

Ligands in cell-cell communication lists:
1. DBH (Dopamine beta-hydroxylase): listed by HPMR (via LIANA), NicheNet v2

Receptor: GPR161
Protein name: G protein-coupled receptor 161